Curated chemical-gene interactions, Comparative Toxicogenomics Database
Organism: Bos taurus

The compound affects the expression of protein:
- HMOX1 (PMID 19131585)

Interactions in context:
- the compound inhibits the reaction [Hydrogen Peroxide results in increased expression of NOS3 mRNA] (PMID 10679488)

Compound: ebselen (MeSH C042986)
